Uncharacterized HTH-type transcriptional regulator YbdO (ybdO, b0603, UniProt P77746)

Organism: Escherichia coli K-12 MG1655
General function: transcription, DNA-templated

Gene Ontology
Function: DNA binding; sequence-specific DNA binding transcription factor activity; transcription, DNA-templated